N-propylnoraporphin-11-yl 5-(1,2-dithiolan-3-yl)pentanoate
organism not stated, Comparative Toxicogenomics Database, MeSH C561226

Interactions in context:
- N-propylnoraporphin-11-yl 5-(1,2-dithiolan-3-yl)pentanoate binds to and results in increased activity of DRD2 protein (PMID 21591752)
- N-propylnoraporphin-11-yl 5-(1,2-dithiolan-3-yl)pentanoate binds to and results in increased activity of HTR1A protein (PMID 21591752)
